Automatic matches of the figure's words to Homo sapiens gene names (unchecked): TGFA, HBEGF, MTOR, BMP2, EGFR, IGF1R, PRG4, IGFBP3, SMAD1

Caption: The EGFR roles in bone development. A Intramembranous ossification: EGFR activation induces ERK phosphorylation, which increases IGFBP-3 expression. IGFBP-3 represses the IGF-1R signalling involved in the regulation of the mTOR pathways, leading to osteoblast proliferation. B Osteoarthritis: EGFR promotes anabolic and catabolic processes. EGFR loss impairs the synthesis of lubricants Prg4 and hyaluronic acid (HA), resulting in a disorganization of collagen fibers. Upon HB-EGF-EGFR binding, ERK phosphorylation and p38 MAP kinases activation leads to phosphorylation of Smad1 and inhibition of OP-1, affecting the synthesis of matrix proteins and favoring osteoarthritis. C Endochondral ossification: A crosstalk between EGFR and BMP signals regulates chondrocyte maturation, promoting a correct long bone growth and bone development
Paper: EGF receptor in organ development, tissue homeostasis and regeneration. Claudia Tito, et al. J Biomed Sci. 2025;32(NA). PMC11837477, F6
Pathway figure: EGFR roles in bone development
